MNXR203115: reaction in the MetaNetX namespace

Reaction: (3S,4R,5R)-3,4,5-trihydroxy-2-oxohexanoate = 3-hydroxypyruvate + (R)-lactaldehyde
Mass and charge balanced.

The same reaction in each source database:
- Rhea 80067: (R)-lactaldehyde + 3-hydroxypyruvate = (3S,4R,5R)-3,4,5-trihydroxy-2-oxohexanoate
